References for The Photo-responsive Transmembrane Anion Transporter (P-TAT) Family (TC 2.B.69)
============================================================

Johnson, T.G., A. Sadeghi-Kelishadi, and M.J. Langton. (2022). A Photo-responsive Transmembrane Anion Transporter Relay. J. Am. Chem. Soc. 144: 10455-10461.